Morphological characteristics and transcriptome analysis at different anther development stages of the male sterile mutant MS7–2 in Wucai (Brassica campestris L.)
Morphological characteristics and transcriptome analysis at different anther development stages of the male sterile mutant MS7–2 in Wucai (Brassica campestris L.). Jian Wang, et al. BMC Genomics. 2021;22:654. PMC8436512, F8

Related metabolic pathways and regulatory carbohydrate metabolism pathway of MS7–2 and MF7–2
